MNXR150958: beta-amyrin 28-monooxygenase

Reaction: beta-amyrin + 3 a reduced flavin + 3 O2 = oleanolate + 3 an oxidized flavin + 4 H2O
Not balanced or not checked.
EC numbers: 1.14.14.126 (beta-amyrin 28-monooxygenase)

The same reaction in each source database:
- MetaCyc RXN-13509: beta-amyrin + 3 a reduced [NADPH-hemoprotein reductase] + 3 dioxygen => oleanolate + 3 an oxidized [NADPH-hemoprotein reductase] + 4 H2O + H+
